Text mining of the figure suggests these Homo sapiens genes: CHRM1, GRIN1, GRIN2A, GRIN2B, GRIN2C, GRIN2D, GRIN3A, GRIN3B, DRD1, ADCY5, PRKAR1A, PRKAR1B, PRKAR2A, PRKAR2B, PRKACA, PRKACB, PRKACG, RGS4, CNR1, CHRM4, GRM5, ADORA2A, DRD2, GPLD1, PLD1, PLD2, PLD3, PLD4, PLD5, PLD6, PLCB1, PLCB2, PLCB3, PLCB4

Caption: Molecular mechanisms of corticostriatal synaptic plasticity. Accumulating evidence suggests that LTP and LTD can be induced in both dSPNs and iSPNs, and that signaling interplays in this opposite synaptic plasticity. Note that lines that end with arrowheads indicate signaling activation whereas lines that end with perpendicular bars indicate inhibition. In dSPNs, stimulation of D1Rs results in activation of the AC5-cAMP-PKA pathway via Gs/olf, which in turn activates RGS4 that is involved in LTP. LTP involves NMDAR activity, which can be induced by M1Rs and PKA. LTP can be repressed by activation of postsynaptic M4Rs via Gi/o and presynaptic M2Rs. LTD was also found to be induced by mGluR5 activation in dSPNs, which is likely involved in eCB synthesis and release, and presynaptic activation of CB1Rs. In iSPNs, LTP involves the same signaling pathway as in dSPNs, but it is initiated by A2AR stimulation. LTD in iSPNs is well known to be involved in eCB signaling that is initiated by mGluR5 via Gq. eCB can be synthesized by two pathways: PLD catalyzes AEA to eCB, and PLCβ and DGLα catalyze DAG to eCB. PLCβ activation is controlled by VGCC activity in addition to mGluR5. Additionally, D2R activity is responsible for LTD by inhibiting the AC5-cAMP-PKA pathway via Gi/o. LTD can be prevented by activation of this pathway via RSG4.
Paper: Dysfunction of the corticostriatal pathway in autism spectrum disorders. Wei Li, et al. J Neurosci Res. ;98(11):2130-2147. PMC7242149, F1
Pathway figure: Dysfunction of the corticostriatal pathway in autism spectrum disorders
